eya1 expression, inhibited
Key event 1905, AOP-Wiki

Level of organisation: Molecular
Upstream events: six1b expression, increased
Downstream events: Increase, Cell death
Taxa (evidence): zebrafish (high)
Life stages: During brain development (high)

Part of:
- GSK3beta inactivation leading to increased mortality via defects in developing inner ear (AOP 410, as key event)

How it works:
Eya1 is predicted to have protein tyrosine phosphatase activity. Involved in adenohypophysis development; otic vesicle morphogenesis; and otolith development. Predicted to localize to nucleus. Is expressed in several structures, including adenohypophyseal placode; brain; ectoderm; head; and lateral line system. Orthologous to human EYA1 (EYA transcriptional coactivator and phosphatase 1) (ZFIN Gene: Eya1, n.d.).
Eyes absent (Eya) genes regulate organogenesis in both vertebrates and invertebrates. Mutations in human EYA1 cause congenital Branchio-Oto-Renal (BOR) syndrome and hereditary syndromic deafness, while targeted inactivation of murine Eya1 impairs early developmental processes in multiple organs, including ear, kidney and skeletal system (Kozlowski et al., 2005; Xu et al., 2002).
In zebrafish, the eya1 gene is widely expressed in placode-derived sensory organs during embryogenesis. Eya1 function appears to be primarily required for survival of sensory hair cells in the developing ear and lateral line neuromasts (Kozlowski et al., 2005).

How it is measured or detected:
Inhibition of expression can be measured with reverse transcription polymerase chain reaction (RT-PCR). This technique is primarily used to measure the amount of specific RNA which is achieved by monitoring the amplification reaction using fluorescence, a technique called real-time PCR or quantitative PCR (qPCR) (Wong & Medrano, 2005). Combined RT-PCR and qPCR are routinely used for analysis of gene expression.

Taxonomic applicability:
Evidence was provided zebrafish (Kozlowski et al., 2005), Drosophila and vertebrates (Li et al., 2003; Zimmerman et al., 1997), and human (Abdelhak et al., 1997)

References:
Abdelhak, S., Kalatzis, V., Heilig, R., Compain, S., Samoson, D., Vincent, C., Weil, D., Cruaud, C., Sahly, I., Leibovici, M., Bitner-Glindzicz, M., & Francis, M. (1997). A human homologue of the Drosophila eyes absent gene underlies branchio-oto-renal (BOR) syndrome and identifies a novel gene family. Nature Genetics, 15, 157–167. https://doi.org/10.1038/ng0297-157
Kozlowski, D. J., Whitfield, T. T., Hukriede, N. A., Lam, W. K., & Weinberg, E. S. (2005). The zebrafish dog-eared mutation disrupts eya1, a gene required for cell survival and differentiation in the inner ear and lateral line. Developmental Biology, 277(1), 27–41. https://doi.org/10.1016/j.ydbio.2004.08.033
Li, X., Oghi, K. A., Zhang, J., Krones, A., Bush, K. T., Glass, C. K., Nigam, S. K., Aggarwal, A. K., Maas, R., Rose, D. W., & Rosenfeld, M. G. (2003). Eya protein phosphatase activity regulates Six1-Dach-Eya transcriptional effects in mammalian organogenesis. Nature, 426(6964), 247–254. https://doi.org/10.1038/nature02083
Wong, M. L., & Medrano, J. F. (2005). Real-time PCR for mRNA quantitation. 39(1), 75–85. https://doi.org/10.2144/05391RV01
Xu, P.-X., Weiming, Z., Laclef, C., Maire, P., Maas L., R., Peters, H., & Xin, X. (2002). Eya1is required for the morphogenesis of mammalian thymus, parathyroid and thyroid. Development, 129, 3033–3044.
ZFIN Gene: eya1. (n.d.). Retrieved April 12, 2021, from https://zfin.org/ZDB-GENE-990712-18
Zimmerman, J. E., Bui, Q. T., Kur Steingrimsson, E. [, Nagle, D. L., Fu, W., Genin, A., Spinner, N. B., Copeland, N. G., Jenkins, N. A., Bucan, M., & Bonini, N. M. (1997). Cloning and Characterization of Two Vertebrate Homologs of the Drosophila eyes absent Gene. Development, 124(23), 4819–4826.